Canonical Wnt pathway
Understanding the Wnt Signaling Pathway in Acute Myeloid Leukemia Stem Cells: A Feasible Key against Relapses. Daniel Láinez-González, et al. Biology (Basel). 2023 May;12(5). PMC10215262, F1

Canonical Wnt pathway. (A) In the canonical Wnt/β-catenin pathway, binding of the Wnt ligand to the FZD receptor and co-receptor LRP5/6 promotes phosphorylation of LRP5/6 by CKIα and GSK3β kinases and polymerization of the DVL protein. Therefore, the destroyer complex is inactivated (Axin, APC, CKIα and GSK3β) and the β-catenin protein is accumulated in the cytosol. The β-catenin translocates to the nucleus and interacts with the TCF/LEF complex, promoting the recruitment of transcriptional co-activators (CBP/p300, BRG1, BCL9 and Pygo), inducing the expression of target genes. (B) In the absence of the Wnt ligand, the destructor complex phosphorylates and induces ubiquitination of β-catenin by βTrCP for its degradation in the proteosome. The absence of nuclear β-catenin favors the recruitment of HDACs by the TCF/LEF and Groucho/TLE repressor complexes, thus inhibiting the expression of target genes. Non-canonical Wnt pathway. Non-canonical Wnt ligands can activate other non-canonical β-catenin-independent signaling pathways, such as the Wnt/PCP and Wnt/Ca2+. In the Wnt/Ca2+ pathway, the Wnt ligand binds to FZD and ROR1/2 and promotes PLC activation via G proteins in a DVL-dependent way. PLC catalyzes the formation of IP3 and DAG, which results in an increase of Ca2+ in the cytosol and activation of kinases such as PKC, Calcineurin and CAMKII. These kinases can modify the cytoskeleton through the small GTPase CDC42 and/or regulate transcription of target genes through NFAT, NFκβ and CREB, among others. In the Wnt/PCP pathway, binding of the Wnt ligand to the FZD receptor and co-receptors, such as ROR1/2, favors the activation of small GTPases of the Rho family (RHOA, RAC) by DVL. RHOA and RAC activate JNK kinases and ROCK kinases, which are involved in the reorganization of the cytoskeleton and/or activation of gene expression via Jun/ATF2, among others. Dashed arrows indicate an indirect activation

Text mining of the figure suggests these Homo sapiens genes: APC, LRP5, LRP6, BCL9, JUN, CDC42, ROR2, ROR1, CTNNB1, RHOA
